Pathway figure: Integrative Comparative Assessment of Cold Acclimation in Evergreen and Deciduous Iris Species
Paper: Integrative Comparative Assessment of Cold Acclimation in Evergreen and Deciduous Iris Species. Lingmei Shao, et al. Antioxidants (Basel). 2022 May;11(5):977. PMC9137773, F8
Candidate Homo sapiens genes, from OCR of the figure and alias matching: ICE1, CCR1

Caption: A hypothetical model for iris plants in response to cold stress during winter. Arrows indicate promotion, whereas lines ending with a bar suggest suppression. The blue line indicates that cold signaling partially directly regulates the leaf freezing tolerance of plants through the ICE–CBF–COR cascade. The orange lines indicate phytohormones and sugars that facilitate reactive oxygen species scavenging. The levels of jasmonic acid (JA) were proportional to sucrose concentration in evergreen irises, and the green line indicates a putative pathway. Gene names are shown in .
